MNXR196007: 4-coumaryl alcohol:NADP+ oxidoreductase

Reaction: (E)-4-coumaroyl alcohol (MNXM1368977) + NADP(+) (MNXM5) = H(+) (MNXM1) + (E)-4-coumaraldehyde (MNXM4534) + NADPH (MNXM738702)
Mass and charge balanced.
Compounds:
- (E)-4-coumaroyl alcohol (MNXM1368977; chebi:64555), C9H10O2, charge 0, SMILES OC/C=C/C1=CC=C(O)C=C1
- NADP(+) (MNXM5; chebi:58349), C21H25N7O17P3, charge -3, SMILES NC(=O)C1=CC=C[N+]([C@@H]2O[C@H](COP(=O)([O-])OP(=O)([O-])OC[C@H]3O[C@@H](N4C=NC5=C4N=CN=C5N)[C@H](OP(=O)([O-])[O-])[C@@H]3O)[C@@H](O)[C@H]2O)=C1
- H(+) (MNXM1; mnx:PROTON), H, charge 1, SMILES [H+]
- (E)-4-coumaraldehyde (MNXM4534; chebi:28353), C9H8O2, charge 0, SMILES O=C/C=C/C1=CC=C(O)C=C1
- NADPH (MNXM738702; chebi:57783), C21H26N7O17P3, charge -4, SMILES NC(=O)C1=CN([C@@H]2O[C@H](COP(=O)([O-])OP(=O)([O-])OC[C@H]3O[C@@H](N4C=NC5=C4N=CN=C5N)[C@H](OP(=O)([O-])[O-])[C@@H]3O)[C@@H](O)[C@H]2O)C=CC1
EC numbers: 1.1.1.195 (cinnamyl-alcohol dehydrogenase)

The same reaction in each source database:
- KEGG R07437 (4-coumaryl alcohol:NADP+ oxidoreductase): 4-Hydroxycinnamyl aldehyde + NADPH + H+ <=> 4-Coumaryl alcohol + NADP+
- MetaCyc RXN-1102: 4-coumaryl alcohol + NADP+ <= 4-coumaraldehyde + NADPH + H+
- Rhea 45724: (E)-4-coumaroyl alcohol + NADP(+) = (E)-4-coumaraldehyde + NADPH + H(+)
- ModelSEED rxn02814 (4-coumaryl alcohol:NADP+ oxidoreductase; 4-Coumaryl alcohol:NADP+ oxidoreductase; R07437): NADPH + H+ + p-Coumaraldehyde = NADP + p-Coumaryl alcohol
